One subsystem of Staphylococcus aureus N315 (BioModels MODEL2007150001), a genome-scale metabolic model of Staphylococcus aureus: 11 reactions and 2 genes.
The model assigns no subsystems; reactions are grouped by the KEGG pathway of their KEGG reaction, so a group may be only a fragment of its pathway.

- 4-Hydroxyphenylacetaldehyde + NAD+ + H2O <=> 4-Hydroxyphenylacetate + NADH + H+ in the cytosol. 4-Hydroxyphenylacetaldehyde:NAD+ oxidoreductase (EC 1.2.1.5, 1.2.1.29, 1.2.1.53), no gene assigned. KEGG R02695.
- 4-Hydroxyphenylacetaldehyde + NADP+ + H2O <=> 4-Hydroxyphenylacetate + NADPH + H+ in the cytosol. 4-Hydroxyphenylacetaldehyde:NADP+ oxidoreductase (EC 1.2.1.5), no gene assigned. KEGG R02697.
- 3,4-Dihydroxyphenylacetaldehyde + NAD+ + H2O <=> 3,4-Dihydroxyphenylacetate + NADH + H+ in the cytosol. 3,4-Dihydroxyphenylacetaldehyde:NAD+ oxidoreductase (EC 1.2.1.5, 1.2.1.29), no gene assigned. KEGG R03300.
- 3,4-Dihydroxyphenylacetaldehyde + NADP+ + H2O <=> 3,4-Dihydroxyphenylacetate + NADPH + H+ in the cytosol. 3,4-Dihydroxyphenylacetaldehyde:NADP+ oxidoreductase (EC 1.2.1.5), no gene assigned. KEGG R03302.
- 3,4-Dihydroxymandelaldehyde + NAD+ + H2O <=> 3,4-Dihydroxymandelate + NADH + H+ in the cytosol. 3,4-Dihydroxymandelaldehyde:NAD+ oxidoreductase (EC 1.2.1.5), no gene assigned. KEGG R04882.
- 3,4-Dihydroxymandelaldehyde + NADP+ + H2O <=> 3,4-Dihydroxymandelate + NADPH + H+ in the cytosol. 3,4-Dihydroxymandelaldehyde:NADP+ oxidoreductase (EC 1.2.1.5), no gene assigned. KEGG R04883.
- 3-Methoxy-4-hydroxyphenylacetaldehyde + NAD+ + H2O <=> Homovanillate + NADH + H+ in the cytosol. 3-Methoxy-4-hydroxyphenylacetaldehyde:NAD+ oxidoreductase (EC 1.2.1.5), no gene assigned. KEGG R04888.
- 3-Methoxy-4-hydroxyphenylacetaldehyde + NADP+ + H2O <=> Homovanillate + NADPH + H+ in the cytosol. 3-Methoxy-4-hydroxyphenylacetaldehyde:NADP+ oxidoreductase (EC 1.2.1.5), no gene assigned. KEGG R04889.
- 3-Methoxy-4-hydroxyphenylglycolaldehyde + NAD+ + H2O <=> 3-Methoxy-4-hydroxymandelate + NADH + H+ in the cytosol. 3-Methoxy-4-hydroxyphenylglycolaldehyde:NAD+ oxidoreductase (EC 1.2.1.5), no gene assigned. KEGG R04891.
- 3-Methoxy-4-hydroxyphenylglycolaldehyde + NADP+ + H2O <=> 3-Methoxy-4-hydroxymandelate + NADPH + H+ in the cytosol. 3-Methoxy-4-hydroxyphenylglycolaldehyde:NADP+ oxidoreductase (EC 1.2.1.5), no gene assigned. KEGG R04892.
- L-Tyrosine + 2-Oxoglutarate <=> 3-(4-Hydroxyphenyl)pyruvate + L-Glutamate in the cytosol. L-Tyrosine:2-oxoglutarate aminotransferase (EC 2.6.1.1, 2.6.1.5, 2.6.1.9, 2.6.1.57), encoded by SA0679 or SA2469. KEGG R00734.

Genes: SA0679, SA2469

Subsystem: Tyrosine metabolism